gossypin
Homo sapiens, Comparative Toxicogenomics Database, MeSH C022944

Gossypin results in increased cleavage of protein:
- CASP3, CASP7, CASP9, PARP1 (PMID 30536456)

Gossypin results in decreased phosphorylation of protein:
- ATF1, CDK1, JUN (PMID 30536456)

Gossypin results in decreased expression of protein:
- BCL2L1, CCNA2, CCNB1 (PMID 30536456)

Interactions in context:
- gossypin binds to and results in decreased activity of AURKA protein (PMID 30536456)
- gossypin binds to and results in decreased activity of RPS6KA3 protein (PMID 30536456)

Effects on cell and tissue processes:
- gossypin results in increased apoptotic process, in Stomach, Cell Line, Tumor (PMID 30536456)
- gossypin results in decreased cell migration, in Stomach, Cell Line, Tumor (PMID 30536456)
- gossypin results in decreased cell population proliferation, in Stomach, Cell Line, Tumor (PMID 30536456)
- gossypin results in decreased cellular metabolic process, in Stomach, Cell Line, Tumor (PMID 30536456)
- gossypin affects mitotic cell cycle process, in Stomach, Cell Line, Tumor (PMID 30536456)
- [gossypin affects mitotic cell cycle process] which results in decreased mitotic S phase, in Stomach, Cell Line, Tumor (PMID 30536456)
- [gossypin affects mitotic cell cycle process] which results in increased mitotic G2 phase, in Stomach, Cell Line, Tumor (PMID 30536456)
